Biosynthetic pathway for oxetanocin A (4)
A [2.1.0]-Fused Bicyclic Intermediate Is Produced during the Biosynthesis of Oxetane Nucleosides. Yu-Hsuan Lee, et al. J Am Chem Soc. 2025 Jul 23;147(29). PMC12379298, F1

(A) Biosynthetic pathway for oxetanocin A (4). ADH, alcohol dehydrogenase. (B) Biosynthetic pathway for albucidin (8). (C) Both OxsB and AlsB are also able to catalyze a sequence of side reactions beginning with 2′-C-methylation of 2′-dAMP (6) to yield 12P, 13P, and 14P.5 The dephosphorylated counterparts are labeled 12, 13, and 14, respectively. The moiety Ad represents adenine
